Caption: Scheme of plant isoprenoid biosynthetic pathways. The MEP pathway is localized to the plastid; the MVA pathway is referred to as cytosolic and is localized partially in the ER compartment. We note that the mitochondrial branch of isoprenoid biosynthesis is not illustrated in the figure. GlyAld-3P, Glyceraldehyde-3-P; DXP, 1-deoxy-d-xylulose-5-P.
Paper: Peroxisomal Localization of Arabidopsis Isopentenyl Diphosphate Isomerases Suggests That Part of the Plant Isoprenoid Mevalonic Acid Pathway Is Compartmentalized to Peroxisomes. Maya Sapir-Mir, et al. Plant Physiol. 2008 Nov;148(3):1219-1228. PMC2577245, F1
Pathway figure: Scheme of plant isoprenoid biosynthetic pathways
